Possible Homo sapiens genes, matched automatically to the figure's text: PDK1, MTOR, VHL

Caption: Mechanisms of action of lenvatinib and everolimus.Notes: Lenvatinib inhibits RTKs on endothelial cell and cancer cell. Activated VEGFR and FGFR on endothelial cell trigger the MAPK/ERK pathway that promotes angiogenesis. On cancer cell, activated RTKs (ie, VEGFR, PDGFR-β, RET, c-KIT, and FGFR) mediate cell proliferation through the MAPK/ERK pathway; the activation of PI3K/AKT/mTOR pathway leads to cell survival, growth, and motility. Everolimus inhibits mTOR signaling. HIF is degraded by VHL in normoxic condition; in the presence of hypoxia, or when overexpressed, it promotes angiogenesis through the synthesis of growth factors. Dashed arrows indicate crosslinks between different signaling pathways: RAS activates PI3K, whereas mTOR promotes HIF expression.Abbreviations: VEGF, vascular endothelial growth factor; PDGF, platelet-derived growth factor; TGF-β, transforming growth factor beta; VEGFR, vascular endothelial growth factor receptor; PDGFR, platelet-derived growth factor receptor; FGFR, fibroblast growth factor receptor; RTK, receptor tyrosine kinase; MAPK, mitogen-activated protein kinase; ERK, extracellular signal regulated kinase; PI3K, phosphoinositide 3-kinase; mTOR, mammalian target of rapamycin; HIF, hypoxia-inducible factor; VHL, von Hippel–Lindau; PDK, pyruvate dehydrogenase kinase; RAS, rat sarcoma; RAF, rapidly accelerated fibrosarcoma; MEK, mitogen-activated protein extracellular signal-regulated kinase kinase; ERK, extracellular signal-regulated kinase; PIP, phosphatidylinositol phosphate; AKT, protein kinase B kinase (AKT8 virus oncogene cellular homolog).
Paper: Clinical use of lenvatinib in combination with everolimus for the treatment of advanced renal cell carcinoma. Alessandro Leonetti, et al. Ther Clin Risk Manag. 2017;13:799-806. PMC5499780, F1
Pathway figure: Action of lenvatinib and everolimus.Notes: Lenvatinib inhibits RTKs on endothelial cell and cancer cell
